One subsystem of iG2583_1286, a genome-scale metabolic model of Escherichia coli O55:H7 str. CB9615: 38 reactions and 29 genes.

1. D-alanine-D-alanine dipeptidase, EC 3.4.13.22
   D-Alanyl-D-alanine + H2O => 2 D-Alanine  (cytosol)
   Genes: ddpX [G2583_1851]
   Rhea 20662, 20664; KEGG R07651; MetaNetX MNXR95675

2. Murein L,D-endopeptidase (murein3px3p) (periplasm)
   H2O + Two disacharide linked murein units, tripeptide crosslinked tripeptide (A2pm->A2pm) (middle of chain) => Two linked disacharide tripeptide murein units (uncrosslinked, middle of chain)  (periplasm)
   MetaNetX MNXR143242

3. Murein lytic transglycosylase (murein3p3p) (periplasm)
   Two linked disacharide tripeptide murein units (uncrosslinked, middle of chain) => 2 N-Acetyl-D-glucosamine(anhydrous)N-Acetylmuramyl-tripeptide  (periplasm)
   Genes: emtA [G2583_1456] or mltC [G2583_3622] or yfhD [G2583_3089] or slt [G2583_5251] or mltA [G2583_3467] or mltB [G2583_3349]
   MetaNetX MNXR143247

4. N-Acetyl-D-glucosamine(anhydrous)N-Acetylmuramyl-tripeptide amidase (periplasm)
   N-Acetyl-D-glucosamine(anhydrous)N-Acetylmuramyl-tripeptide + H2O => L-alanine-D-glutamate-meso-2,6-diaminoheptanedioate + N-Acetyl-D-glucosamine(anhydrous)N-Acetylmuramic acid  (periplasm)
   Genes: amiA [G2583_2966] or amiC [G2583_3471] or amiB [G2583_4996]
   MetaNetX MNXR95543

5. Tripeptide (LalaDgluMdap) transport via ABC system (periplasm)
   L-alanine-D-glutamate-meso-2,6-diaminoheptanedioate [periplasm] + ATP [cytosol] + H2O [cytosol] => L-alanine-D-glutamate-meso-2,6-diaminoheptanedioate [cytosol] + ADP [cytosol] + H+ [cytosol] + Phosphate [cytosol]
   Genes: mppA [G2583_1678] and oppB [G2583_1516] and oppC [G2583_1517] and oppD [G2583_1518] and oppF [G2583_1519]
   MetaNetX MNXR94970

6. L-alanyl-gamma-D-glutamyl-meso-diaminopimelate hydrolase
   L-alanine-D-glutamate-meso-2,6-diaminoheptanedioate + H2O => Meso-2,6-Diaminoheptanedioate + L-alanine-D-glutamate  (cytosol)
   Genes: mpaA [G2583_1673]
   MetaNetX MNXR101002

7. L-alanyl-gamma-glutamate epimerase, EC 5.1.1.20
   L-alanine-D-glutamate <=> L-alanine-L-glutamate  (cytosol)
   Genes: ycjG [G2583_1672]
   Rhea 28394, 28395; KEGG R10938; MetaNetX MNXR95690

8. L-alanyl-gamma-L-glutamate peptidase, EC 3.4.13.18
   L-alanine-L-glutamate + H2O => L-Alanine + L-Glutamate  (cytosol)
   Genes: pepD [G2583_0273]
   Rhea 29336, 29337; MetaNetX MNXR101011

9. UDP-N-acetylmuramate:L-alanyl-gamma-D-glutamyl-meso-diaminopimelate ligase
   L-alanine-D-glutamate-meso-2,6-diaminoheptanedioate + ATP + UDP-N-acetylmuramate => ADP + H+ + Phosphate + UDP-N-acetylmuramoyl-L-alanyl-D-gamma-glutamyl-meso-2,6-diaminopimelate  (cytosol)
   Genes: mpl [G2583_5062]
   MetaNetX MNXR143440

10. GlcNAc-anhMurNAc transport in via proton symport (periplasm)
   N-Acetyl-D-glucosamine(anhydrous)N-Acetylmuramic acid [periplasm] + H+ [periplasm] => N-Acetyl-D-glucosamine(anhydrous)N-Acetylmuramic acid [cytosol] + H+ [cytosol]
   Genes: ampG [G2583_0545]
   MetaNetX MNXR95555

11. N-Acetyl-D-glucosamine(anhydrous)N-Acetylmuramyl beta -1,4-N-acetylglucosaminidase
   N-Acetyl-D-glucosamine(anhydrous)N-Acetylmuramic acid + H2O => N-Acetyl-D-glucosamine + 1,6-anhydrous-N-Acetylmuramate  (cytosol)
   Genes: nagZ [G2583_1367]
   MetaNetX MNXR95550

12. N-acetylglucosamine kinase, EC 2.7.1.59
   N-Acetyl-D-glucosamine + ATP => N-Acetyl-D-glucosamine 6-phosphate + ADP + H+  (cytosol)
   Genes: nagK [G2583_1379]
   Rhea 17420, 17418; KEGG R01201; MetaNetX MNXR95249

13. 1,6-anhydrous-N-Acetylmuramate kinase
   1,6-anhydrous-N-Acetylmuramate + ATP + H2O => N-acetylmuramate 6-phosphate + ADP + H+  (cytosol)
   Genes: anmK [G2583_2035]
   MetaNetX MNXR95840

14. GlcNAc-anhMurNAc tripeptide transport in via proton symport (periplasm)
   N-Acetyl-D-glucosamine(anhydrous)N-Acetylmuramyl-tripeptide [periplasm] + H+ [periplasm] => N-Acetyl-D-glucosamine(anhydrous)N-Acetylmuramyl-tripeptide [cytosol] + H+ [cytosol]
   Genes: ampG [G2583_0545]
   MetaNetX MNXR95545

15. N-Acetyl-D-glucosamine(anhydrous)N-Acetylmuramyl-tripeptide amidase
   N-Acetyl-D-glucosamine(anhydrous)N-Acetylmuramyl-tripeptide + H2O => L-alanine-D-glutamate-meso-2,6-diaminoheptanedioate + N-Acetyl-D-glucosamine(anhydrous)N-Acetylmuramic acid  (cytosol)
   Genes: ampD [G2583_0114]
   MetaNetX MNXR95543

16. N-Acetyl-D-glucosamine(anhydrous)N-Acetylmuramyl-tripeptide beta -1,4-N-acetylglucosaminidase
   N-Acetyl-D-glucosamine(anhydrous)N-Acetylmuramyl-tripeptide + H2O => N-Acetyl-D-glucosamine + 1,6-anhydrous-N-Acetylmuramyl-tripeptide  (cytosol)
   Genes: nagZ [G2583_1367]
   MetaNetX MNXR95544

17. Anhydrous-N-Acetylmuramyl-tripeptide amidase
   1,6-anhydrous-N-Acetylmuramyl-tripeptide + H2O => L-alanine-D-glutamate-meso-2,6-diaminoheptanedioate + 1,6-anhydrous-N-Acetylmuramate  (cytosol)
   Genes: ampD [G2583_0114]
   MetaNetX MNXR95792

18. Murein L,D-endopeptidase (murein5px3p) (periplasm)
   H2O + Two disacharide linked murein units, pentapeptide corsslinked tripeptide (A2pm->A2pm) (middle of chain) => Two linked disacharide pentapeptide and tripeptide murein units (uncrosslinked, middle of chain)  (periplasm)
   MetaNetX MNXR143243

19. Murein D,D-endopeptidase (murein3px4p) (periplasm)
   H2O + Two disacharide linked murein units, tripeptide crosslinked tetrapeptide (A2pm->D-ala) (middle of chain) => Two linked disacharide tetrapeptide and tripeptide murein units (uncrosslinked, middle of chain)  (periplasm)
   Genes: dacB [G2583_3907] or mepA [G2583_2865] or pbpG [G2583_2671]
   MetaNetX MNXR101435

20. Murein lytic transglycosylase (murein4p3p) (periplasm)
   Two linked disacharide tetrapeptide and tripeptide murein units (uncrosslinked, middle of chain) => N-Acetyl-D-glucosamine(anhydrous)N-Acetylmuramyl-tripeptide + N-Acetyl-D-glucosamine(anhydrous)N-Acetylmuramyl-tetrapeptide  (periplasm)
   Genes: emtA [G2583_1456] or yfhD [G2583_3089] or mltC [G2583_3622] or slt [G2583_5251] or mltA [G2583_3467] or mltB [G2583_3349]
   MetaNetX MNXR143246

21. N-Acetyl-D-glucosamine(anhydrous)N-Acetylmuramyl-tetrapeptide amidase (periplasm)
   N-Acetyl-D-glucosamine(anhydrous)N-Acetylmuramyl-tetrapeptide + H2O => L-alanine-D-glutamate-meso-2,6-diaminoheptanedioate-D-alanine + N-Acetyl-D-glucosamine(anhydrous)N-Acetylmuramic acid  (periplasm)
   Genes: amiA [G2583_2966] or amiC [G2583_3471] or amiB [G2583_4996]
   MetaNetX MNXR95546

22. Tetrapeptide L,D-carboxypeptidase (periplasm)
   L-alanine-D-glutamate-meso-2,6-diaminoheptanedioate-D-alanine + H2O => L-alanine-D-glutamate-meso-2,6-diaminoheptanedioate + D-Alanine  (periplasm)
   MetaNetX MNXR95049

23. Tetrapeptide (LalaDgluMdapDala) transport via ABC system (periplasm)
   L-alanine-D-glutamate-meso-2,6-diaminoheptanedioate-D-alanine [periplasm] + ATP [cytosol] + H2O [cytosol] => L-alanine-D-glutamate-meso-2,6-diaminoheptanedioate-D-alanine [cytosol] + ADP [cytosol] + H+ [cytosol] + Phosphate [cytosol]
   Genes: oppA [G2583_1515] and oppB [G2583_1516] and oppC [G2583_1517] and oppD [G2583_1518] and oppF [G2583_1519]
   MetaNetX MNXR95050

24. Tetrapeptide L,D-carboxypeptidase
   L-alanine-D-glutamate-meso-2,6-diaminoheptanedioate-D-alanine + H2O => L-alanine-D-glutamate-meso-2,6-diaminoheptanedioate + D-Alanine  (cytosol)
   Genes: ldcA [G2583_1455]
   MetaNetX MNXR95049

25. UDP-N-acetylmuramate:L-alanyl-gamma-D-glutamyl-meso-diaminopimelate-D-alanine ligase
   L-alanine-D-glutamate-meso-2,6-diaminoheptanedioate-D-alanine + ATP + UDP-N-acetylmuramate => ADP + H+ + Phosphate + UDP-N-acetylmuramoyl-L-alanyl-D-gamma-glutamyl-meso-2,6-diaminopimelate-D-alanine  (cytosol)
   Genes: mpl [G2583_5062]
   MetaNetX MNXR143441

26. UDP-N-acetylmuramoyl-L-alanyl-D-gamma-glutamyl-meso-2,6-diaminopimelate-D-alanine L,D-carboxypeptidase
   H2O + UDP-N-acetylmuramoyl-L-alanyl-D-gamma-glutamyl-meso-2,6-diaminopimelate-D-alanine => D-Alanine + UDP-N-acetylmuramoyl-L-alanyl-D-gamma-glutamyl-meso-2,6-diaminopimelate  (cytosol)
   Genes: ldcA [G2583_1455]
   MetaNetX MNXR105116

27. N-Acetyl-D-glucosamine(anhydrous)N-Acetylmuramyl-tetrapeptide L,D-carboxypeptidase (periplasmic)
   N-Acetyl-D-glucosamine(anhydrous)N-Acetylmuramyl-tetrapeptide + H2O => D-Alanine + N-Acetyl-D-glucosamine(anhydrous)N-Acetylmuramyl-tripeptide  (periplasm)
   MetaNetX MNXR95547

28. GlcNAc-anhMurNAc tetrapeptide transport in via proton symport (periplasm)
   N-Acetyl-D-glucosamine(anhydrous)N-Acetylmuramyl-tetrapeptide [periplasm] + H+ [periplasm] => N-Acetyl-D-glucosamine(anhydrous)N-Acetylmuramyl-tetrapeptide [cytosol] + H+ [cytosol]
   Genes: ampG [G2583_0545]
   MetaNetX MNXR95549

29. N-Acetyl-D-glucosamine(anhydrous)N-Acetylmuramyl-tetrapeptide amidase
   N-Acetyl-D-glucosamine(anhydrous)N-Acetylmuramyl-tetrapeptide + H2O => L-alanine-D-glutamate-meso-2,6-diaminoheptanedioate-D-alanine + N-Acetyl-D-glucosamine(anhydrous)N-Acetylmuramic acid  (cytosol)
   Genes: ampD [G2583_0114]
   MetaNetX MNXR95546

30. N-Acetyl-D-glucosamine(anhydrous)N-Acetylmuramyl-tetrapeptide L,D-carboxypeptidase
   N-Acetyl-D-glucosamine(anhydrous)N-Acetylmuramyl-tetrapeptide + H2O => D-Alanine + N-Acetyl-D-glucosamine(anhydrous)N-Acetylmuramyl-tripeptide  (cytosol)
   Genes: ldcA [G2583_1455]
   MetaNetX MNXR95547

31. N-Acetyl-D-glucosamine(anhydrous)N-Acetylmuramyl-tetrapeptide beta -1,4-N-acetylglucosaminidase
   N-Acetyl-D-glucosamine(anhydrous)N-Acetylmuramyl-tetrapeptide + H2O => N-Acetyl-D-glucosamine + 1,6-anhydrous-N-Acetylmuramyl-tetrapeptide  (cytosol)
   Genes: nagZ [G2583_1367]
   MetaNetX MNXR95548

32. Anhydrous-N-Acetylmuramyl-tetrapeptide amidase
   1,6-anhydrous-N-Acetylmuramyl-tetrapeptide + H2O => L-alanine-D-glutamate-meso-2,6-diaminoheptanedioate-D-alanine + 1,6-anhydrous-N-Acetylmuramate  (cytosol)
   Genes: ampD [G2583_0114]
   MetaNetX MNXR95793

33. Anhydrous-N-Acetylmuramyl-tetrapeptide L,D-carboxypeptidase
   1,6-anhydrous-N-Acetylmuramyl-tetrapeptide + H2O => D-Alanine + 1,6-anhydrous-N-Acetylmuramyl-tripeptide  (cytosol)
   Genes: ldcA [G2583_1455]
   MetaNetX MNXR95794

34. Murein D,D-endopeptidase (murein5px4p) (periplasm)
   H2O + Two disacharide linked murein units, pentapeptide crosslinked tetrapeptide (A2pm->D-ala) (middle of chain) => Two linked disacharide pentapeptide and tetrapeptide murein units (uncrosslinked, middle of chain)  (periplasm)
   Genes: dacB [G2583_3907] or mepA [G2583_2865] or pbpG [G2583_2671]
   MetaNetX MNXR101436

35. Murein D,D-endopeptidase (murein4px4px4p) (periplasm)
   H2O + Three disacharide linked murein units (tetrapeptide crosslinked tetrapeptide (A2pm->D-ala) & tetrapeptide corsslinked tetrapeptide (A2pm->D-ala)) (middle of chain) => Three disacharide linked murein units (tetrapeptide crosslinked tetrapeptide (A2pm->D-ala), one uncrosslinked tetrapaptide) (middle of chain)  (periplasm)
   Genes: dacB [G2583_3907] or mepA [G2583_2865] or pbpG [G2583_2671]
   MetaNetX MNXR143211

36. Murein lytic transglycosylase (murein4px4p4p) (periplasm)
   Three disacharide linked murein units (tetrapeptide crosslinked tetrapeptide (A2pm->D-ala), one uncrosslinked tetrapaptide) (middle of chain) => N-Acetyl-D-glucosamine(anhydrous)N-Acetylmuramyl-tetrapeptide + Two disacharide linked murein units, tetrapeptide corsslinked tetrapeptide (A2pm->D-ala) (middle of chain)  (periplasm)
   Genes: mltB [G2583_3349] or emtA [G2583_1456] or mltC [G2583_3622] or yfhD [G2583_3089] or slt [G2583_5251] or mltA [G2583_3467]
   MetaNetX MNXR143248

37. Murein D,D-endopeptidase (murein4px4p) (periplasm)
   H2O + Two disacharide linked murein units, tetrapeptide corsslinked tetrapeptide (A2pm->D-ala) (middle of chain) => Two linked disacharide tetrapeptide murein units (uncrosslinked, middle of chain)  (periplasm)
   Genes: dacB [G2583_3907] or mepA [G2583_2865] or pbpG [G2583_2671]
   MetaNetX MNXR143210

38. Murein lytic transglycosylase (murein4p4p) (periplasm)
   Two linked disacharide tetrapeptide murein units (uncrosslinked, middle of chain) => 2 N-Acetyl-D-glucosamine(anhydrous)N-Acetylmuramyl-tetrapeptide  (periplasm)
   Genes: yfhD [G2583_3089] or mltC [G2583_3622] or slt [G2583_5251] or mltA [G2583_3467] or mltB [G2583_3349] or emtA [G2583_1456]
   MetaNetX MNXR143245

Genes: mppA, oppB, oppC, oppD, oppF, ldcA, oppA, nagK, ampD, amiA, amiC, amiB, nagZ, ampG, ddpX, ycjG, anmK, pepD, mpaA, yfhD, mltC, slt, mltA, mltB, emtA, dacB, mepA, pbpG, mpl

Subsystem: Murein Recycling